Pathway figure: Pathway Express analysis of the host response to IBDV infection in the spleen
Paper: Analysis of the Early Immune Response to Infection by Infectious Bursal Disease Virus in Chickens Differing in Their Resistance to the Disease. Jacqueline Smith, et al. J Virol. 2015 Mar 1;89(5):2469-2482. PMC4325706, F3
Candidate Homo sapiens genes, from OCR of the figure and alias matching: LAP, FADD, TNF, BAD, TRADD, CASP9, TRA, ATM, CASP3, EPO, STAM

Caption: Pathway Express analysis of the host response to IBDV infection in the spleen. Many genes in the apoptosis (A) and TLR pathways (B) are upregulated (red). Genes in blue are downregulated.
